Regulated operon: yfhFED
Organism: Bacillus subtilis 168
Source: DBTBS 4.1

Genes
Genes Synonyms Direction Genome position Function COG ID
yfhF
- 924633..925544 COG1090R
yfhE
- 924468..924578

 
yfhD
- 924210..924401

 

Operon evidence: Northern blotting
Reference: BSORF, Genbank D85082
Comments: Northern blotting results in BSORF show a yfhFED, a yfhED, and a monocistronic yfhE transcript.

Promoters

Binding factor Regulation Location Absolute position Binding seq.(cis-element) Experimental evidence
SigF Promoter ND ND ND Kuwana R, et al. (2002): SDS-PAGE, RG

Terminator

Terminator sequence Absolute position Position from stop codon Free energy [kcal/mol] Downstream of
AAAAACCCCTTGTCTCCGTTTGAGACAAGGGGTTTTTTACATTTCAG
     >>>>>>>>>>>     <<<<<<<<<<<
924176..924202
8..34
-22.1
yfhD
